Reaction: H(+) + NADPH + tert-butyl hydroperoxide = tert-butanol + NADP(+) + H2O
Mass and charge balanced.
Compounds:
- H(+) (MNXM1; mnx:PROTON), H, charge 1, SMILES [H+]
- NADPH (MNXM738702; chebi:57783), C21H26N7O17P3, charge -4, SMILES NC(=O)C1=CN([C@@H]2O[C@H](COP(=O)([O-])OP(=O)([O-])OC[C@H]3O[C@@H](N4C=NC5=C4N=CN=C5N)[C@H](OP(=O)([O-])[O-])[C@@H]3O)[C@@H](O)[C@H]2O)C=CC1
- tert-butyl hydroperoxide (MNXM9135; chebi:64090), C4H10O2, charge 0, SMILES CC(C)(C)OO
- tert-butanol (MNXM22008; chebi:45895), C4H10O, charge 0, SMILES CC(C)(C)O
- NADP(+) (MNXM5; chebi:58349), C21H25N7O17P3, charge -3, SMILES NC(=O)C1=CC=C[N+]([C@@H]2O[C@H](COP(=O)([O-])OP(=O)([O-])OC[C@H]3O[C@@H](N4C=NC5=C4N=CN=C5N)[C@H](OP(=O)([O-])[O-])[C@@H]3O)[C@@H](O)[C@H]2O)=C1
- H2O (WATER; mnx:WATER), H2O, charge 0, SMILES [H]O[H]

The same reaction in each source database:
- SABIO-RK: H+ + NADPH + t-Butylhydroperoxide = H2O + NADP+ + t-Butanol

Names: catalase peroxidase
EC numbers: 1.11.1.21 (catalase peroxidase)
Source identifiers: SABIO-RK 15158
MetaNetX MNXR172931
